Viridiplantae: enzymatic reactions outside pathways, EC 1.2

Source: PlantCyc

Reactions:
- 3-aminopropanal + NAD+ + H2O <=> 2 H+ + β-alanine + NADH (EC 1.2.1; RXN-12332)
   enzyme: 3-aminopropanal dehydrogenase [Arabidopsis thaliana], encoded by ALDH10A9 (AT3G48170); located in peroxisome; evidence: PMID 21053011. Note: ALDH10A9 encodes a protein that can function as a betaine aldehyde dehydrogenase and an aminoaldehyde dehydrogenase in vitro. The C-terminal amino acids of this protein direct GFP to the peroxisome suggesting that ALDH10A9 accumulates in this organelle. ALDH10A9 transcript levels rise in response to ABA, NaCl, chilling, methyl viologen, and dehydration stress. The enzyme can catalyze the formation of 3-aminopropanal in vitro, but there are still questions about whether Arabidopsis thaliana makes this protective compound under natural conditions. ALDH10A9 may be involved in oxidizing aminoaldehydes formed through polyamine metabolism. in planta.
- cinnamaldehyde + dioxygen + H2O => H+ + trans-cinnamate + hydrogen peroxide (EC 1.2.3.9; RXN-8089)
   enzyme: cinnamaldehyde:oxygen oxidoreductase [Arabidopsis thaliana], encoded by AAO3 (AT2G27150); evidence: PMID 10972874, 11050171. Note: The Arabidopsis AAO3 gene was expressed in Pichia pastoris. The homodimeric protein it encodes (AOδ) was shown to catalyze the oxidation of a variety of aldehyde into their acid form. Importantly, abscisic aldehyde was shown to be a substrate of the enzyme. This is in contrast with the other two aldehyde oxidases identified so far: aldehyde oxidase and aldehyde oxidase / indole-3-acetaldehyde oxidase.
   enzyme: cinnamaldehyde:oxygen oxidoreductase [Arabidopsis thaliana], encoded by AT3G43600; evidence: PMID 10739959. Note: The Arabidopsis AAO2 gene was expressed in Pichia pastoris where it was shown to catalyze the oxidation of a variety of aldehydes into their acid form. Importantly, abscisic aldehyde was not a substrate of the enzyme. The protein was shown to be a homodimer which has not been purified from whole plants and whose activity is therefore extrapolated from its P. pastoris-purified form.
   enzyme: cinnamaldehyde:oxygen oxidoreductase [Arabidopsis thaliana], gene not recorded; evidence: PMID 10739959, 9489015. Note: The Arabidopsis aldehyde oxidase 1 (AO1) was expressed in yeast. Enzyme purification and assay demonstrated its enzyme activity in converting indole-3-acetaldehyde to indole-3-acetate (IAA). The correlation between a higher AO1 enzyme activity level with a increased level of IAA production in an Arabidopsis IAA-overproducing mutant, superroot1 (sur1), suggested the involvement of AO1 in IAA biosynthesis in vivo.
   enzyme: aldehyde oxidase [Arabidopsis thaliana], encoded by AT3G43600, AAO3 (AT2G27150)
- a long-chain fatty acyl-CoA + NADPH + H+ <=> a primary alcohol + NADP+ + coenzyme A (EC 1.2.1; RXNQT-4365)
   enzyme: fatty acyl-CoA reductase (alcohol-forming) [Arabidopsis thaliana], encoded by AT5G22500, AT3G44560, AT3G11980, FAR6 (AT3G56700)
- 1-naphthaldehyde + dioxygen + H2O => H+ + 1-naphthoate + hydrogen peroxide (EC 1.2.3.9; RXN-8090)
   enzyme: 1-naphthaldehyde:oxygen oxidoreductase [Arabidopsis thaliana], encoded by AAO3 (AT2G27150); evidence: PMID 10972874, 11050171. Note: The Arabidopsis AAO3 gene was expressed in Pichia pastoris. The homodimeric protein it encodes (AOδ) was shown to catalyze the oxidation of a variety of aldehyde into their acid form. Importantly, abscisic aldehyde was shown to be a substrate of the enzyme. This is in contrast with the other two aldehyde oxidases identified so far: aldehyde oxidase and aldehyde oxidase / indole-3-acetaldehyde oxidase.
   enzyme: 1-naphthaldehyde:oxygen oxidoreductase [Arabidopsis thaliana], encoded by AT3G43600; evidence: PMID 10739959. Note: The Arabidopsis AAO2 gene was expressed in Pichia pastoris where it was shown to catalyze the oxidation of a variety of aldehydes into their acid form. Importantly, abscisic aldehyde was not a substrate of the enzyme. The protein was shown to be a homodimer which has not been purified from whole plants and whose activity is therefore extrapolated from its P. pastoris-purified form.
   enzyme: aldehyde oxidase [Arabidopsis thaliana], encoded by AT3G43600, AAO3 (AT2G27150)
- (E)-cinnamoyl-CoA + NADPH + H+ => NADP+ + coenzyme A + cinnamaldehyde (EC 1.2.1.44; CINNAMOYL-COA-REDUCTASE-RXN)
   enzyme: cinnamoyl-CoA reductase [Arabidopsis thaliana], encoded by CCR2 (AT1G80820)
- benzaldehyde + dioxygen + H2O => H+ + benzoate + hydrogen peroxide (EC 1.2.3.9; RXN-8088)
   enzyme: benzaldehyde:oxygen oxidoreductase [Arabidopsis thaliana], encoded by AAO3 (AT2G27150); evidence: PMID 10972874, 11050171. Note: The Arabidopsis AAO3 gene was expressed in Pichia pastoris. The homodimeric protein it encodes (AOδ) was shown to catalyze the oxidation of a variety of aldehyde into their acid form. Importantly, abscisic aldehyde was shown to be a substrate of the enzyme. This is in contrast with the other two aldehyde oxidases identified so far: aldehyde oxidase and aldehyde oxidase / indole-3-acetaldehyde oxidase.
   enzyme: benzaldehyde:oxygen oxidoreductase [Arabidopsis thaliana], encoded by AT3G43600; evidence: PMID 10739959. Note: The Arabidopsis AAO2 gene was expressed in Pichia pastoris where it was shown to catalyze the oxidation of a variety of aldehydes into their acid form. Importantly, abscisic aldehyde was not a substrate of the enzyme. The protein was shown to be a homodimer which has not been purified from whole plants and whose activity is therefore extrapolated from its P. pastoris-purified form.
   enzyme: benzaldehyde:oxygen oxidoreductase [Arabidopsis thaliana], gene not recorded; evidence: PMID 10739959, 9489015. Note: The Arabidopsis aldehyde oxidase 1 (AO1) was expressed in yeast. Enzyme purification and assay demonstrated its enzyme activity in converting indole-3-acetaldehyde to indole-3-acetate (IAA). The correlation between a higher AO1 enzyme activity level with a increased level of IAA production in an Arabidopsis IAA-overproducing mutant, superroot1 (sur1), suggested the involvement of AO1 in IAA biosynthesis in vivo.
   enzyme: benzaldehyde oxidase [Arabidopsis thaliana], encoded by AAO4 (AT1G04580); evidence: PMID 19297586. Note: A protein was purified by serial chromatography from seeds and leaves of Arabidopsis thaliana. The protein was shown to have benzaldehyde oxidase activity. This enzyme was recombinantly expressed in E.coli and increased 3 folds the levels of BO activity in the crude bacterial extracts.
   enzyme: aldehyde oxidase [Arabidopsis thaliana], encoded by AT3G43600, AAO3 (AT2G27150)
- 1-heptanal + dioxygen + H2O => H+ + heptanoate + hydrogen peroxide (EC 1.2.3.1; RXN-8094)
   enzyme: aldehyde oxidase [Arabidopsis thaliana], encoded by AT3G43600; evidence: PMID 10739959. Note: The Arabidopsis AAO2 gene was expressed in Pichia pastoris where it was shown to catalyze the oxidation of a variety of aldehydes into their acid form. Importantly, abscisic aldehyde was not a substrate of the enzyme. The protein was shown to be a homodimer which has not been purified from whole plants and whose activity is therefore extrapolated from its P. pastoris-purified form.
   enzyme: heptaldehyde:oxygen oxidoreductase [Arabidopsis thaliana], encoded by AT3G43600; evidence: PMID 10739959. Note: The Arabidopsis AAO2 gene was expressed in Pichia pastoris where it was shown to catalyze the oxidation of a variety of aldehydes into their acid form. Importantly, abscisic aldehyde was not a substrate of the enzyme. The protein was shown to be a homodimer which has not been purified from whole plants and whose activity is therefore extrapolated from its P. pastoris-purified form.
   enzyme: heptaaldehyde oxidase [Arabidopsis thaliana], gene not recorded; evidence: PMID 10739959, 9489015. Note: The Arabidopsis aldehyde oxidase 1 (AO1) was expressed in yeast. Enzyme purification and assay demonstrated its enzyme activity in converting indole-3-acetaldehyde to indole-3-acetate (IAA). The correlation between a higher AO1 enzyme activity level with a increased level of IAA production in an Arabidopsis IAA-overproducing mutant, superroot1 (sur1), suggested the involvement of AO1 in IAA biosynthesis in vivo.
   enzyme: heptaldehyde:oxygen oxidoreductase [Arabidopsis thaliana], gene not recorded; evidence: PMID 10739959, 9489015. Note: The Arabidopsis aldehyde oxidase 1 (AO1) was expressed in yeast. Enzyme purification and assay demonstrated its enzyme activity in converting indole-3-acetaldehyde to indole-3-acetate (IAA). The correlation between a higher AO1 enzyme activity level with a increased level of IAA production in an Arabidopsis IAA-overproducing mutant, superroot1 (sur1), suggested the involvement of AO1 in IAA biosynthesis in vivo.
- an aldehyde + NAD+ + H2O => a carboxylate + NADH + 2 H+ (EC 1.2.1.3; ALDHDEHYDROG-RXN)
   enzyme: aldehyde dehydrogenase (NAD+) [Arabidopsis thaliana], encoded by AT1G44170; evidence: PMID 24463048
- NAD+ + glutathione + formaldehyde <=> S-formylglutathione + NADH + H+ (EC 1.2.1.1; 1.2.1.1-RXN)
   enzyme: formaldehyde dehydrogenase (glutathione) [Arabidopsis thaliana], encoded by AT5G43940; evidence: PMID 18326829. Note: Glutathione-dependent formaldehyde dehydrogenase (GS-FDH) belongs to the family of class III alcohol dehydrogenases. Glutathione and formaldehyde combine non-enzymatically to form hydroxymethylglutathione, the true substrate of the GS-FDH catalyzed reaction (represented by two reactions below). This enzyme catalyzes the first step in a formaldehyde detoxification pathway. It has also been shown that this enzyme has S-nitrosoglutathione reductase activity.
- dioxygen + H2O + an aldehyde => a carboxylate + hydrogen peroxide + H+ (EC 1.2.3.1; ALDEHYDE-OXIDASE-RXN)
   enzyme: aldehyde oxidase [Pisum sativum], encoded by AO3; evidence: PMID 18006324. Note: A cDNA clone was isolated and characterized by RT-PCR, this cloned was recombinantly epressed in E.coli and functionally characterized. The gene called AO3 is identitical to many plant aldehyde oxidases ans sharing consensus sequences for two iron-sulphur centers, FAD-binding domain and molybdenum cofactor binding domain. The transcripts are expressed in increasing levels under stress and is significantly higher in aging leaves, fully expanded leaves and roots.
   enzyme: aldehyde oxidase [Solanum lycopersicum], encoded by AO2; evidence: PMID 11018259. Note: A cDNA clone was isolated from wilted seedlings of tomato. This clone's sequence shared identity with aldehyde oxidases of other plants. By nothern hydrization it was shown that this gene was expressed in vegetative and reproductive tissues of shoots and roots and fruits, unlike TAO2.
   enzyme: aldehyde oxidase [Pisum sativum], encoded by AO2; evidence: PMID 18006324. Note: A cDNA clone was isolated and characterized by RT-PCR, this cloned was recombinantly epressed in E.coli and functionally characterized. The gene called AO2 is identitical to many plant aldehyde oxidases ans sharing consensus sequences for two iron-sulphur centers, FAD-binding domain and molybdenum cofactor binding domain. It is expressed in seedlings and leaves of young and adult plants.
   enzyme: aldehyde oxidase [Solanum lycopersicum], encoded by AO1; evidence: PMID 11018259. Note: A cDNA clone was isolated from wilted seedlings of tomato. This clone's sequence shared identity with aldehyde oxidases of other plants. By nothern hydrization it was shown that this gene was expressed mostly in vegetative tissues of shoots and roots and they absent in fruits.
   enzyme: aldehyde oxidase [Pisum sativum], encoded by AO1; evidence: PMID 18006324. Note: A cDNA clone was isolated and characterized by RT-PCR, this cloned was recombinantly epressed in E.coli and functionally characterized. The gene called AO1 is identitical to many plant aldehyde oxidases ans sharing consensus sequences for two iron-sulphur centers, FAD-binding domain and molybdenum cofactor binding domain. It is expressed in seedlings and leaves of young and adult plants.
   enzyme: aldehyde oxidase [Arabidopsis thaliana], encoded by AT3G43600, AAO3 (AT2G27150)
